EAAs are crucial for osteoblast function; their deficiency activates MAPK signaling, causing cell cycle arrest, ROS accumulation, DNA damage and apoptosis
Role of amino acid metabolism in osteoporosis: Effects on the bone microenvironment and treatment strategies (Review). Chang Zhou, et al. Mol Med Rep. 2025 Aug;32(2). PMC12134845, F1

EAAs are crucial for osteoblast function; their deficiency activates MAPK signaling, causing cell cycle arrest, ROS accumulation, DNA damage and apoptosis. AA transporters also serve key roles. SLC38A2 mediates proline and alanine uptake, and its deletion decreases bone mass in mice. SLC1A5 supplies glutamine and asparagine, key for protein synthesis and osteoblast differentiation. SLC1A5 and SLC7A7 (γ+-LAT1) coordinate glutamine uptake in response to Wnt signaling. Knockdown of these transporters impairs glutamine uptake and blocks Wnt-induced osteogenesis. Osteoclastogenesis depends on dynamic AA metabolism. Key EAA-derived metabolites (from Leu, Ile and Phe) promote differentiation under AA deficiency. Arginine is key for RANKL-induced osteoclast formation; its depletion impairs differentiation independently of mTORC1 and can be rescued by citrulline or argininosuccinate. Glutamine supports biosynthesis and energy production via α-ketoglutarate (αKG), activates NFATc1 epigenetically through the serine synthesis pathway, and is required in late differentiation via SLC1A5 and GLS. Hypoxia increases glutamine demand, and MYC inhibition suppresses this pathway. IL-17-αKG signaling contributes to bone loss and is blocked by SLC1A5 inhibitor V9302. Tryptophan catabolism via IDO regulates Th17/Treg balance, indirectly affecting osteoclast activity. BMSC, bone marrow mesenchymal stem cell; EAA, essential amino acid; ROS, reactive oxygen species KIC, α-Ketoisocaproate; KMV, α-Keto-β-methylvalerate; PPY, Phenylpyruvate; αKG, α-Ketoglutarate; ROS, reactive Oxygen Species; M-CSF, Macrophage Colony-Stimulating Factor; TCA, Tricarboxylic Acid Cycle; SSP, Serine Synthesis Pathway; IDO, Indoleamine 2,3-Dioxygenase; Th17, T Helper 17 Cells; Treg, Regulatory T Cells; TGF-β, Transforming Growth Factor-β; hMSC, human Mesenchymal Stem Cell; GLS, Glutaminase; GDH, Glutamate Dehydrogenase; AhR, aryl Hydrocarbon Receptor; shRNAs, short hairpin RNAs; SLC38A2, Solute Carrier Family 38 Member 2; NFATc1, Nuclear Factor of Activated T Cells, Cytoplasmic 1

Possible Homo sapiens genes, matched automatically to the figure's text: NFATC1, SLC38A2, PPY, SLC1A5, SLC7A7, MYC
